# FPR1 (formyl peptide receptor 1)

Organism: Homo sapiens
Source: PhosphoSitePlus regulatory sites

Modified sites with a known effect (9):
- S328 phosphorylation: ERALTEDsTQTSDTA | function: molecular association, regulation; receptor desensitization, altered; receptor internalization, altered | protein binding: ARRB2 (induced) | PMID 10514456; 16622009
- T329 phosphorylation: RALTEDStQTSDTAT | function: receptor desensitization, altered; receptor internalization, altered | PMID 10514456
- T331 phosphorylation: LTEDSTQtSDTATNS | function: receptor desensitization, altered; receptor internalization, altered | PMID 10514456
- S332 phosphorylation: TEDSTQTsDTATNST | function: molecular association, regulation; receptor desensitization, altered; receptor internalization, altered | protein binding: ARRB2 (induced) | PMID 10514456; 16622009
- T334 phosphorylation: DSTQTSDtATNSTLP | function: receptor desensitization, altered; receptor internalization, altered | PMID 10514456
- T336 phosphorylation: TQTSDTAtNSTLPSA | function: receptor desensitization, altered; receptor internalization, altered | PMID 10514456
- S338 phosphorylation: TSDTATNsTLPSAEV | function: molecular association, regulation; receptor desensitization, altered; receptor internalization, altered | protein binding: ARRB2 (induced) | PMID 10514456; 16622009
- T339 phosphorylation: SDTATNStLPSAEVE | function: receptor desensitization, altered; receptor internalization, altered | PMID 10514456
- S342 phosphorylation: ATNSTLPsAEVELQA | function: molecular association, regulation | process: cell motility, induced | protein binding: GRK2 (disrupted) | PMID 22447027

Protein type: GPCR, family 1; Membrane protein, integral; Membrane protein, multi-pass; Motility/polarity/chemotaxis; Receptor, GPCR
UniProt: P21462
